# ath-miR781a

Organism: Arabidopsis thaliana
Source: miRTarBase

Repressed targets (1):
- AT5G23480, SWIB/MDM2, Plus-3 and GYF domain-containing protein: Degradome (Functional MTI (Weak)), PMID 18542052
